# References for The Poliovirus 2B Viroporin (2B Viroporin) Family (TC 1.A.85)

Agirre, A., A. Barco, L. Carrasco, and J.L. Nieva. (2002). Viroporin-mediated membrane permeabilization. Pore formation by nonstructural poliovirus 2B protein. J. Biol. Chem. 277: 40434-40441.
Agirre, A., M. Lorizate, S. Nir, and J.L. Nieva. (2008). Poliovirus 2b insertion into lipid monolayers and pore formation in vesicles modulated by anionic phospholipids. Biochim. Biophys. Acta. 1778: 2621-2626.
Ao, D., H.C. Guo, S.Q. Sun, D.H. Sun, T.S. Fung, Y.Q. Wei, S.C. Han, X.P. Yao, S.Z. Cao, D.X. Liu, and X.T. Liu. (2015). Viroporin Activity of the Foot-and-Mouth Disease Virus Non-Structural 2B Protein. PLoS One 10: e0125828.
Ao, D., S.Q. Sun, and H.C. Guo. (2014). Topology and biological function of enterovirus non-structural protein 2B as a member of the viroporin family. Vet Res 45: 87.
Bubeck, D., D.J. Filman, N. Cheng, A.C. Steven, J.M. Hogle, and D.M. Belnap. (2005). The structure of the poliovirus 135S cell entry intermediate at 10-angstrom resolution reveals the location of an externalized polypeptide that binds to membranes. J. Virol. 79: 7745-7755.
Gladue, D.P., E. Largo, I. de la Arada, V.M. Aguilella, A. Alcaraz, J.L.R. Arrondo, L.G. Holinka, E. Brocchi, E. Ramirez-Medina, E.A. Vuono, K.A. Berggren, C. Carrillo, J.L. Nieva, and M.V. Borca. (2018). Molecular characterization of the viroporin function of foot-and-mouth disease virus non-structural protein 2B. J. Virol. [Epub: Ahead of Print]
Gonzalez, M.E. and L. Carrasco. (2003). Viroporins. FEBS Lett. 552: 28-34.
Hyser, J.M. and M.K. Estes. (2015). Pathophysiological Consequences of Calcium-Conducting Viroporins. Annu Rev Virol 2: 473-496.
Ito, M., Y. Yanagi, and T. Ichinohe. (2012). Encephalomyocarditis virus viroporin 2B activates NLRP3 inflammasome. PLoS Pathog 8: e1002857.
Madan, V., S. Sánchez-Martínez, L. Carrasco, and J.L. Nieva. (2010). A peptide based on the pore-forming domain of pro-apoptotic poliovirus 2B viroporin targets mitochondria. Biochim. Biophys. Acta. 1798: 52-58.
Martínez-Gil, L., M. Bañó-Polo, N. Redondo, S. Sánchez-Martínez, J.L. Nieva, L. Carrasco, and I. Mingarro. (2011). Membrane integration of poliovirus 2B viroporin. J. Virol. 85: 11315-11324.
Patargias, G., T. Barke, A. Watts, and W.B. Fischer. (2009). Model generation of viral channel forming 2B protein bundles from polio and coxsackie viruses. Mol. Membr. Biol. 26: 309-320.
Sánchez-Martínez, S., N. Huarte, R. Maeso, V. Madan, L. Carrasco, and J.L. Nieva. (2008). Functional and structural characterization of 2B viroporin membranolytic domains. Biochemistry 47: 10731-10739.
Sánchez-Martínez, S., V. Madan, L. Carrasco, and J.L. Nieva. (2012). Membrane-active peptides derived from picornavirus 2B viroporin. Curr. Protein. Pept. Sci. 13: 632-643.
Tuthill, T.J., D. Bubeck, D.J. Rowlands, and J.M. Hogle. (2006). Characterization of early steps in the poliovirus infection process: receptor-decorated liposomes induce conversion of the virus to membrane-anchored entry-intermediate particles. J. Virol. 80: 172-180.